Text mining of the figure suggests these Homo sapiens genes: CXCR4, TLR2, TLR1, MYD88

Caption: In macrophages, P. gingivalis interacts with CD14 and the TLR2/TLR1 signaling complex resulting in inside-out signaling for activating and binding CR3, which leads to a relatively ‘safe’ uptake of these organisms by macrophages (; ; ). The signaling pathway that activates the high-affinity state of CR3 is mediated by Rac1, PI3K and cytohesin 1 (Cyt1) (; ; ). P. gingivalis-activated TLR2/TLR1 also induces a MyD88-dependnet pathway that can potentially promote the killing of this bacterium (; ). However, by means of its fimbriae, P. gingivalis instigates a crosstalk between CXCR4 and TLR2 which interferes with this antimicrobial mechanism(). In this study, P. gingivalis was shown to also utilize CXCR4 to induce PI3K-dependent activation of CR3, independently of TLR2, which further contributes to its capacity to evade killing. CXCR4 exploitation requires fully functional fimbriae, i.e., containing both the FimA and FimCDE components, which can directly bind CXCR4 ().
Paper: Mechanism and implications of CXCR4-mediated integrin activation by Porphyromonas gingivalis. George Hajishengallis, et al. Mol Oral Microbiol. ;28(4):239-249. PMC4123224, F6
Pathway figure: Mechanism and implications of CXCR4-mediated integrin activation by Porphyromonas gingivalis
